Kinetic measurements of one enzymatic reaction
Arabidopsis thaliana: jasmonate O-methyltransferase (EC 2.1.1.141), JMT (Q9AR07). Source: Jasmonic acid carboxyl methyltransferase: a key enzyme for jasmonate-regulated plant responses (PMID 11287667).
  - forward direction; rate law Michaelis-Menten; recombinant; pH 7.5, 20 °C; kcat/Km((-)-Jasmonic acid) 7e+05 ± 5e+04 M^-1 s^-1, Km((-)-Jasmonic acid) 3.85e-05 ± 5.8e-06 M, Vmax 5e-10 ± 6e-11 mol/s, concentration(S-Adenosyl-L-methionine) 0.001 M, concentration(unknown compound) 4e-07 M, kcat 25 ± 3 s^-1, concentration((-)-Jasmonic acid) 0 to 0.001 M
  - forward direction; rate law Michaelis-Menten; recombinant; pH 7.5, 20 °C; kcat 70 ± 6.8 s^-1, concentration(S-Adenosyl-L-methionine) 0 to 0.001 M, Vmax 1.4e-09 ± 1.367e-10 mol/s, kcat/Km(S-Adenosyl-L-methionine) 1.11e+07 ± 9e+05 M^-1 s^-1, concentration(unknown compound) 4e-07 M, concentration((-)-Jasmonic acid) 0.001 M, Km(S-Adenosyl-L-methionine) 6.3e-06 ± 7e-07 M

Reaction: S-Adenosyl-L-methionine + (-)-Jasmonic acid <-> S-Adenosyl-L-homocysteine + Methyl jasmonate (SABIO-RK)
Pathways: alpha-Linolenic acid metabolism; Biosynthesis of secondary metabolites
KEGG Reaction: R05759
MetaNetX Reaction: MNXR173055